Reaction catalysed:
- a (Z)-N-(sulfonatooxy)alkenimidothioate = an epithionitrile + sulfate
Rhea reactions: a (Z)-N-(sulfonatooxy)alkenimidothioate = an epithionitrile + sulfate (RHEA:69228)
Cofactors recorded on its proteins: Fe(2+) (1)

Swiss-Prot proteins (1 in 1 organisms):
- Arabidopsis thaliana (Mouse-ear cress): ESP (Q8RY71)

This is EC 4.8.1.6, N-(sulfonatooxy)alkenimidothioic acid sulfate-lyase (epithionitrile-forming).
Other names: epithionitrile-specifier protein; epithiospecifier protein
Class: Lyases (EC 4.-.-.-) > Nitrogen-oxygen lyases (EC 4.8.-.-) > Hydro-lyases (EC 4.8.1.-)
Comments:
- The enzyme is involved in the breakdown of glucosinolates.
- It acts only on aliphatic N-(sulfonatooxy)alkenimidothioic acids produced from omega-alkenyl-glucosinolates, and forms epithionitrile-containing products. cf. EC 4.8.1.5 and EC 4.8.1.7.
